Pathway: L-kynurenine degradation
Organism: Rattus norvegicus (Rat)

Class: Amino-acid degradation

Sub-pathway: L-alanine and anthranilate from L-kynurenine
Step 1 of 1: Kynureninase, gene Kynu, UniProt P70712, EC 3.7.1.3
  L-kynurenine + H2O = anthranilate + L-alanine + H(+) [RHEA:16813] PMID:9180257
  3-hydroxy-L-kynurenine + H2O = 3-hydroxyanthranilate + L-alanine + H(+) [RHEA:25143] PMID:9180257
  Cofactors: pyridoxal 5'-phosphate
  Regulation: Inhibited by o-methylbenzoylalanine (OMBA).
  Location: Cytoplasm, cytosol
  Evidence for the pathway: by sequence model

Sub-pathway: kynurenate from L-kynurenine
Step 1 of 2: Kynurenine--oxoglutarate transaminase 1, gene Kyat1, UniProt Q08415, EC 2.6.1.7, 4.4.1.13, 2.6.1.64
  L-kynurenine + 2-oxoglutarate => kynurenate + L-glutamate + H2O [RHEA:65560] PMID:2072101, PMID:6783036, PMID:7796908
  3-phenylpyruvate + L-glutamine = 2-oxoglutaramate + L-phenylalanine [RHEA:17593] PMID:7796908, PMID:8502223
  an S-substituted L-cysteine + H2O => a thiol + pyruvate + NH4(+) [RHEA:18121] PMID:8502223
  Cofactors: pyridoxal 5'-phosphate
  Regulation: Inhibited by aminooxyacetate (in vitro).
  Location: [Isoform 2]: Cytoplasm, cytosol. [Isoform 1]: Mitochondrion matrix
  Evidence for the pathway: curator inference (PMID:7796908)
Step 1 of 2: Kynurenine--oxoglutarate transaminase 3, gene Kyat3, UniProt Q58FK9, EC 2.6.1.7, 4.4.1.13, 2.6.1.63
  L-kynurenine + 2-oxoglutarate => kynurenate + L-glutamate + H2O [RHEA:65560]
  L-kynurenine + glyoxylate => kynurenate + glycine + H2O [RHEA:65896]
  3-hydroxy-L-kynurenine + glyoxylate => xanthurenate + glycine + H2O [RHEA:65900]
  an S-substituted L-cysteine + H2O => a thiol + pyruvate + NH4(+) [RHEA:18121]
  Cofactors: pyridoxal 5'-phosphate
  Function: Catalyzes the irreversible transamination of the L-tryptophan metabolite L-kynurenine to form kynurenic acid (KA), an intermediate in the tryptophan catabolic pathway which is also a broad spectrum antagonist of the three ionotropic excitatory amino acid receptors among others. May catalyze the beta-elimination of S-conjugates and Se-conjugates of L-(seleno)cysteine, resulting in the cleavage of the C-S or C-Se bond. Has transaminase activity towards L-kynurenine, tryptophan, phenylalanine, serine, cysteine, methionine, histidine, glutamine and asparagine with glyoxylate as an amino group acceptor (in vitro). Has lower activity with 2-oxoglutarate as amino group acceptor (in vitro).
  Evidence for the pathway: by similarity
